# NADPH:quinone oxidoreductase
KEGG reaction R07359

Equation
NADPH + H+ + Quinone <=> NADP+ + Hydroquinone

Compounds
NADPH (C00005, C21H30N7O17P3)
NADP+ (C00006, C21H29N7O17P3)
H+ (C00080, H)
Quinone (C15602)
Hydroquinone (C15603)

Substrate-product pairs
NADPH / NADP+ (RC00001)

Enzymes
1.6.99.7 Transferred to (EC 1.6.5.10)
1.6.99.3 Deleted entry (EC 1.6.5.2)

Cross-references
RHEA: 46167
